alpha-Cedrene
KEGG compound C09630

## Properties
- Formula: C15H24
- Exact mass: 204.1878
- Mol weight: 204.35

## Classification
- Lipids > PR  Prenol lipids > PR01 Isoprenoids > PR0103 C15 isoprenoids (sesquiterpenes) > PR010369 Cedrane and isocedrane sesquiterpenoids
- Phytochemical compounds > Terpenoids > Sesquiterpenoids (C15) > Bisabolanes

## Cross-references
- CAS: 469-61-4
- PubChem: 11820
- ChEBI: 10216
- LIPIDMAPS: LMPR0103690006
- KNApSAcK: C00003111
- NIKKAJI: J5.927G
